Organism: Homo sapiens
Source: UbiBrowser, known E3 ligase substrates

Substrates (1):
- TRAF6 (TNF receptor associated factor 6): PMID 31451677

E3 family: Other
E3 ubiquitin ligase: UBL4A (ubiquitin like 4A)
